Type: synthetic organic

Targets:
squalene synthase [Fdft1] (inhibitor, inhibition; pIC50 9.0; rat; PMID 7629799)
squalene synthase [Fdft1] (inhibitor, inhibition; pIC50 9.0; rat; PMID 8576905)

Ligand: SQ-34919